glycine N-acyltransferase-like protein 3
KEGG ortholog K22750
Symbol: GLYATL3
EC: 2.3.1.-

## Functional classification
* KEGG Orthology (KO) > Not Included in Pathway or Brite > Unclassified: metabolism > Enzymes with EC numbers

## Genes in model organisms
* Homo sapiens (human): GLYATL3
* Mus musculus (house mouse): Glyatl3
* Rattus norvegicus (rat): Glyatl3
* Danio rerio (zebrafish): si:dkey-76k16.6, si:dkey-76k16.5, si:ch73-106k19.2

## References
* Waluk DP et al. Identification of glycine N-acyltransferase-like 2 (GLYATL2) as a transferase that produces N-acyl glycines in humans. FASEB J 24:2795-803 (2010) doi:10.1096/fj.09-148551
